Candidate Mus musculus genes, from OCR of the figure and alias matching: Smad2, Smad3, Smad4

Caption: Schematic of transforming growth factor-β (TGF-β) signaling. Binding of an active TGF-β ligand initiates the co-localization of the type II (TβR-II) and type I (TβR-I) TGF-β receptors. The TβR-II remains constitutively phosphorylated and when co-localized phosphorylates the Ser/Thr kinase domain (KD) of the TβR-I. The intracellular signal is subsequently transmitted by phosphorylation of Smad proteins, primarily Smad2/3 in cardiovascular tissues. The phosphorylated Smad proteins combine with Smad4, a common Smad, to form a heterotrimeric complex that can then be shuttled through the nuclear membrane ultimately acting as a transcription factor for inflammatory, synthetic, and growth-promoting genes. The cyclic GMP/PKG system is known to inhibit this pathway by sequestering p-Smad in the cytosol, in turn not allowing it to be shuttled into the nucleus and affect gene transcription.
Paper: Cyclic Nucleotide-Directed Protein Kinases in Cardiovascular Inflammation and Growth. Nathan A. Holland, et al. J Cardiovasc Dev Dis. 2018 Mar;5(1):6. PMC5872354, F7
Pathway figure: Transforming growth factorB (TGFB) signaling
